Curated chemical-gene interactions, Comparative Toxicogenomics Database
Organism: Homo sapiens

The compound results in decreased activity of protein:
- TPMT (PMID 8866635)

Interactions in context:
- the compound inhibits the reaction [SLC47A1 protein results in increased uptake of 1-Methyl-4-phenylpyridinium] (PMID 22419765)
- the compound affects the reaction [SLC47A2 protein results in increased uptake of 1-Methyl-4-phenylpyridinium] (PMID 22419765)

Effects on cell and tissue processes:
- the compound results in increased cell death, in Skin, Keratinocytes, Cell Line (PMID 12147042)

Compound: Trichlormethiazide (MeSH D014237)
